Curated chemical-gene interactions, Comparative Toxicogenomics Database
Organism: Mus musculus

Interactions in context:
- the compound inhibits the reaction [Arsenic results in increased expression of HMOX1 protein] (PMID 35821281)

Effects on cell and tissue processes:
- the compound promotes the reaction [[Arsenic results in increased detection of oxidative stress] which results in increased abundance of Malondialdehyde], in Liver (PMID 35821281)

Compound: P5091 (MeSH C576408)
